Glutathione biosynthesis in Neisseria meningitidis serogroup A / serotype 4A (strain DSM 15465 / Z2491)

Class: Sulfur metabolism

Sub-pathway: glutathione from L-cysteine and L-glutamate
Step 2 of 2: Glutathione synthetase, gene gshB (NMA1747), UniProt Q9JTJ6, EC 6.3.2.3
  gamma-L-glutamyl-L-cysteine + glycine + ATP = glutathione + ADP + phosphate + H(+) [RHEA:13557]
  Cofactors: Mg(2+), Mn(2+)
  Evidence for the pathway: by sequence model
